MNXR143882: reaction in the MetaNetX namespace

Reaction: UDP + (+)-sesaminol 2-O-beta-D-gentiotrioside + H(+) = sesaminol 2-O-beta-D-gentiobioside + UDP-alpha-D-glucose
Mass and charge balanced.
Compounds:
- UDP (MNXM1102128; chebi:58223), C9H11N2O12P2, charge -3, SMILES O=C1C=CN([C@@H]2O[C@H](COP(=O)([O-])OP(=O)([O-])[O-])[C@@H](O)[C@H]2O)C(=O)N1
- (+)-sesaminol 2-O-beta-D-gentiotrioside (MNXM114567; metacycM:CPD-14841), C38H48O22, charge 0, SMILES OC[C@H]1O[C@@H](OC[C@H]2O[C@@H](OC[C@H]3O[C@@H](OC4=CC5=C(C=C4[C@H]4OC[C@H]6[C@@H]4CO[C@@H]6C4=CC=C6OCOC6=C4)OCO5)[C@H](O)[C@@H](O)[C@@H]3O)[C@H](O)[C@@H](O)[C@@H]2O)[C@H](O)[C@@H](O)[C@@H]1O
- H(+) (MNXM1; mnx:PROTON), H, charge 1, SMILES [H+]
- sesaminol 2-O-beta-D-gentiobioside (MNXM114387; chebi:145785), C32H38O17, charge 0, SMILES OC[C@H]1O[C@@H](OC[C@H]2O[C@@H](OC3=CC4=C(C=C3[C@H]3OC[C@H]5[C@@H]3CO[C@@H]5C3=CC5=C(C=C3)OCO5)OCO4)[C@H](O)[C@@H](O)[C@@H]2O)[C@H](O)[C@@H](O)[C@@H]1O
- UDP-alpha-D-glucose (MNXM1364019; chebi:58885), C15H22N2O17P2, charge -2, SMILES O=C1C=CN([C@@H]2O[C@H](COP(=O)([O-])OP(=O)([O-])O[C@H]3O[C@H](CO)[C@@H](O)[C@H](O)[C@H]3O)[C@@H](O)[C@H]2O)C(=O)N1
EC numbers: 2.4.1

The same reaction in each source database:
- MetaCyc RXN-13821: UDP-alpha-D-glucose + (+)-sesaminol 2-O-beta-D-gentiobioside => (+)-sesaminol 2-O-beta-D-gentiotrioside + UDP + H+
- ModelSEED rxn41579: UDP-glucose + (+)-sesaminol 2-O-beta-D-gentiobioside = UDP + (+)-sesaminol 2-O-beta-D-gentiotrioside
